GMP biosynthesis in Mycosarcoma maydis (Corn smut fungus) (Ustilago maydis)

Class: Purine metabolism

Sub-pathway: GMP from XMP (L-Gln route)
Step 1 of 1: GMP synthase [glutamine-hydrolyzing], gene GUA1, UniProt Q4P763, EC 6.3.5.2
  XMP + L-glutamine + ATP + H2O = GMP + L-glutamate + AMP + diphosphate + 2 H(+) [RHEA:11680]
  Cofactors: Mg(2+)
  Location: Cytoplasm, cytosol
  Function: Catalyzes the conversion of xanthine monophosphate (XMP) to GMP in the presence of glutamine and ATP through an adenyl-XMP intermediate.
  Evidence for the pathway: by similarity
